# trans-3-chloroacrylic acid chlorohydrolase
KEGG reaction R05371

## Equation
trans-3-Chloroacrylic acid + H2O <=> Hydrochloric acid + 3-Oxopropanoate

## Compounds
- H2O (C00001, H2O)
- 3-Oxopropanoate (C00222, C3H4O3)
- Hydrochloric acid (C01327, HCl)
- trans-3-Chloroacrylic acid (C06614, C3H3ClO2)

## Substrate-product pairs
- 3-Oxopropanoate / trans-3-Chloroacrylic acid (RC01342)

## Pathways
- Chloroalkane and chloroalkene degradation (map00625)
- Metabolic pathways (map01100)
- Microbial metabolism in diverse environments (map01120)

## Enzymes
- (EC 3.8.1.-)

## Orthologs
- alpha-subunit of trans-3-chloroacrylic acid dehalogenase (caaD1, K14419)
- beta-subunit of trans-3-chloroacrylic acid dehalogenase (caaD2, K14420)
